SLF1 (SGD:S000002923)
GO-CAM causal activity model. Organism: Saccharomyces cerevisiae S288C.

Annotated activities:
- SLF1 has RNA binding [direct assay: PMID 10564276]
- SLF1 has mRNA binding [high throughput direct assay: PMID 23222640]
- SLF1 acts in intracellular copper ion homeostasis [mutant phenotype: PMID 8628314]
- SLF1 acts in regulation of translation [mutant phenotype: PMID 10564276]
Other statements:
- SLF1 (located in cytoplasm) [high throughput direct assay: PMID 11914276]
- SLF1 (located in cytoplasmic stress granule) [direct assay: PMID 23222640]
- SLF1 (located in cytoplasmic stress granule) [high throughput direct assay: PMID 26777405]